An enzyme

Reaction:
* 2 S-adenosyl-L-methionine + [protein]-L-arginine = 2 S-adenosyl-L-homocysteine + [protein]-Nomega,Nomega-dimethyl-L-arginine (overall reaction)
* (1a) S-adenosyl-L-methionine + [protein]-L-arginine = S-adenosyl-L-homocysteine + [protein]-Nomega-methyl-L-arginine
* (1b) S-adenosyl-L-methionine + [protein]-Nomega-methyl-L-arginine = S-adenosyl-L-homocysteine + [protein]-Nomega,Nomega-dimethyl-L-arginine

Reactions in KEGG:
* 2 S-Adenosyl-L-methionine + Protein-L-arginine <=> 2 S-Adenosyl-L-homocysteine + Protein N(omega),N(omega)-dimethyl-L-arginine (R11219)
* S-Adenosyl-L-methionine + Protein-L-arginine <=> S-Adenosyl-L-homocysteine + Protein N(omega)-methyl-L-arginine (R11216)
* S-Adenosyl-L-methionine + Protein N(omega)-methyl-L-arginine <=> S-Adenosyl-L-homocysteine + Protein N(omega),N(omega)-dimethyl-L-arginine (R11217)

Substrates:
* S-adenosyl-L-methionine; [protein]-L-arginine; [protein]-Nomega-methyl-L-arginine

Products:
* S-adenosyl-L-homocysteine; [protein]-Nomega,Nomega-dimethyl-L-arginine; [protein]-Nomega-methyl-L-arginine

Name of this enzyme: type I protein arginine methyltransferase
EC 2.1.1.319
Class: Transferases > Transferring one-carbon groups > Methyltransferases
Systematic name: S-adenosyl-L-methionine:[protein]-L-arginine N-methyltransferase ([protein]-Nomega,Nomega-dimethyl-L-arginine-forming)
Also called: PRMT1 (gene name); PRMT2 (gene name); PRMT3 (gene name); PRMT4 (gene name); PRMT6 (gene name); PRMT8 (gene name); RMT1 (gene name); CARM1 (gene name)

Comment:
* This eukaryotic enzyme catalyses the sequential dimethylation of one of the terminal guanidino nitrogen atoms in arginine residues, resulting in formation of asymmetric dimethylarginine residues. Some forms (e.g. PRMT1) have a very wide substrate specificity, while others (e.g. PRMT4 and PRMT6) are rather specific. The enzyme has a preference for methylating arginine residues that are flanked by one or more glycine residues [1]. PRMT1 is responsible for the bulk (about 85%) of total protein arginine methylation activity in mammalian cells [2]. cf. EC 2.1.1.320, type II protein arginine methyltransferase, EC 2.1.1.321, type III protein arginine methyltransferase, and EC 2.1.1.322, type IV protein arginine methyltransferase.

Orthologs:
* type I protein arginine methyltransferase (PRMT1, K11434): human PRMT1; budding yeast HMT1; Arabidopsis PRMT10, PRMT1A, PRMT11
* type I protein arginine methyltransferase (PRMT2, K11435): human PRMT2
* type I protein arginine methyltransferase (PRMT3, K11436): human PRMT3; Arabidopsis PRMT3
* type I protein arginine methyltransferase (PRMT8, K11439): human PRMT8
* type I protein arginine methyltransferase (CARM1, PRMT4, K05931): human CARM1; Arabidopsis PRMT4B, PRMT4A
* type I protein arginine methyltransferase (PRMT6, K11437): human PRMT6; Arabidopsis PRMT6

History:
* EC 2.1.1.319 created 2015

References:
* Gary JD and Clarke S. RNA and protein interactions modulated by protein arginine methylation. Prog Nucleic Acid Res Mol Biol 61:65-131 (1998) PMID:9752719
* Tang J et al. PRMT 3, a type I protein arginine N-methyltransferase that differs from PRMT1 in  its oligomerization, subcellular localization, substrate specificity, and regulation. J Biol Chem 273:16935-45 (1998) PMID:9642256
* Tang J et al. PRMT1 is the predominant type I protein arginine methyltransferase in mammalian cells. J Biol Chem 275:7723-30 (2000) PMID:10713084
* Frankel A et al. The novel human protein arginine N-methyltransferase PRMT6 is a nuclear enzyme displaying unique substrate specificity. J Biol Chem 277:3537-43 (2002) PMID:11724789
